6-hydroxywarfarin
Homo sapiens, Comparative Toxicogenomics Database, MeSH C008091

6-hydroxywarfarin results in decreased activity of protein:
- CYP2C9 (PMID 20429590)

6-hydroxywarfarin binds to protein:
- UGT2B7 (PMID 25393417)

Interactions in context:
- 6-hydroxywarfarin inhibits the reaction [[CYP2C9 protein results in increased hydroxylation of Warfarin] which results in increased chemical synthesis of 7-hydroxywarfarin] (PMID 20429590)
- 7-hydroxywarfarin inhibits the reaction [[CYP2C9 protein results in increased hydroxylation of Warfarin] which results in increased chemical synthesis of 6-hydroxywarfarin] (PMID 20429590)
- [CYP2C9 gene polymorphism affects the metabolism of Warfarin] which affects the abundance of 6-hydroxywarfarin (PMID 27539372)
- [CYP2C9 protein results in increased hydroxylation of Warfarin] which results in increased chemical synthesis of 6-hydroxywarfarin (PMID 20429590)
- [CYP2C9 protein results in increased metabolism of Warfarin] which results in increased chemical synthesis of 6-hydroxywarfarin (PMID 19408964)
